Pathway figure: Smoothelin-Like Protein 1 Regulates Development and Metabolic Transformation of Skeletal Muscle in Hyperthyroidism
Paper: Smoothelin-Like Protein 1 Regulates Development and Metabolic Transformation of Skeletal Muscle in Hyperthyroidism. Evelin Major, et al. Front Endocrinol (Lausanne). 2021;12:751488. PMC8524136, F10
Automatic matches of the figure's words to Homo sapiens gene names (unchecked): SMTNL1, TRA, DUSP9, IRS1
Automatic matches of the figure's words to Mus musculus gene names (unchecked): T2, Smtnl1, Hk, lla, Dusp9

Caption: SMTNL1 maintains the homeostasis of SKM in hyperthyroidism. (A, B) SMTNL1 potentially prevents hyperthyroidism-induced changes in SKM via the following mechanisms: 1) SMTNL1 compensates for the glycolytic phenotype shift of SKM triggered by pathological T3 exposure; 2) SMTNL1 induces insulin sensitivity through an insulin-independent heterologous pathway by inhibiting the activity of JNK; 3) SMTNL1 hampers the non-genomic effect of T3 by decreasing the activity of ERK1/2 through PKCδ; 4) SMTNL1 regulates glucose phosphorylation and balances glycolysis and glycogen synthesis by the regulation of HK II; and 5) SMTNL1 selectively inhibits TRα expression, which is a key target of insulin-dependent signaling governed by T3.
